SHMT1 (Homo sapiens): relations recorded in Comparative Toxicogenomics Database
This database curates links between chemicals and genes. Its gene-to-gene pairs are inferred by rule, often only because both genes are linked to the same chemical, so the cited papers may not show a direct effect.

SHMT1 has its expression controlled by INS [PMID 28628672].
SHMT1 is affected by (-)-epigallocatechin 3-gallate [PMID 22079256]; 2,3,7,8-tetrachlorodibenzodioxine [PMID 19770486, 20106945, 21215274, 22298810, 22574217, 26290441 and 2 more]; 3-isobutyl-1-methyl-7H-xanthine [PMID 28628672]; 4,4'-sulfonyldiphenol [PMID 34186270]; Arsenic [PMID 19818359]; Arsenic Trioxide [PMID 19417148, 20458559, 28265077]; Bisphenol B [PMID 34186270]; Copper [PMID 20971185]; Cuprizon [PMID 34122009]; Enterolactone [PMID 19167446]; Lactic Acid [PMID 30851411]; N(alpha)-methyl-L-tryptophan [PMID 31054353]; O-methyleugenol [PMID 32234424]; Resveratrol [PMID 19167446]; S-(1,2-dichlorovinyl)-L-cysteine [PMID 35811015]; Zinc deficiency [PMID 22171008]; acrolein [PMID 32699268, 32845096]; aflatoxin B1 [PMID 19770486, 20106945, 27153756]; alpha-pinene [PMID 32699268]; auramine O [PMID 28722353]; azathioprine [PMID 22623647]; benzatropine [PMID 34122009]; benzo[a]pyrene [PMID 19770486, 20064835, 20106945, 21715664, 27901495, 32234424]; bisphenol A [PMID 21786754, 29275510, 30903817, 32156529, 34186270]; bisphenol F [PMID 34186270].
SHMT1 is affected by cadmium atom [PMID 35301059]; carbamazepine [PMID 24752500]; copper(II) sulfate [PMID 19549813]; coumestrol [PMID 19167446]; cyclosporin A [PMID 20106945, 21632981, 25562108]; dexamethasone [PMID 28628672]; diclofenac [PMID 24752500]; folic acid [PMID 17311948, 21867686]; indometacin [PMID 28628672]; isotretinoin [PMID 20436886]; ivermectin [PMID 32959892]; lipopolysaccharide [PMID 35811015]; nickel atom [PMID 25583101]; ozone [PMID 32699268, 32845096]; paracetamol [PMID 22230336, 29067470]; potassium chromate [PMID 22079256]; progesterone [PMID 18070364]; pyridoxine [PMID 17482557]; sodium arsenite [PMID 29301061, 34032870]; tert-butyl hydroperoxide [PMID 15336504, 18804290, 27509014]; trichostatin A [PMID 28542535]; urethane [PMID 28818685]; valproic acid [PMID 23179753, 29154799]; volatile organic compound [PMID 32699268].